Reaction: isopyridoxal:NAD+ oxidoreductase (5-pyridoxate-forming)
KEGG reaction R12265

Equation:
Isopyridoxal + NAD+ + H2O <=> 3-Hydroxy-4-hydroxymethyl-2-methylpyridine-5-carboxylate + NADH + H+

Compounds:
- H2O (C00001, H2O)
- NAD+ (C00003, C21H28N7O14P2)
- NADH (C00004, C21H29N7O14P2)
- H+ (C00080, H)
- 3-Hydroxy-4-hydroxymethyl-2-methylpyridine-5-carboxylate (C04773, C8H9NO4)
- Isopyridoxal (C06051, C8H9NO3)

Substrate-product pairs:
- 3-Hydroxy-4-hydroxymethyl-2-methylpyridine-5-carboxylate / Isopyridoxal (RC00075)

Pathways:
- Vitamin B6 metabolism (map00750)

Enzymes:
- isopyridoxal dehydrogenase (5-pyridoxate-forming) (EC 1.2.1.102)
